MNXR150070: R07771

Reaction: AMP (MNXM728294) + Protein N6-(lipoyl)lysine (MNXM741254) = (R)-lipoyl-5'-AMP (MNXM732889) + [Lipoyl-carrier protein]-L-lysine (MNXM91491)
Not balanced or not checked.
EC numbers: 2.7.7.63 (Transferred entry: 6.3.1.20)

The same reaction in each source database:
- ModelSEED rxn07585 (R07771): Lipoyl-AMP + Apoprotein = AMP + 2 H+ + Protein N6-(lipoyl)lysine
